Glycerol-3-phosphate dehydrogenase (SDP6, UniProt Q9SS48)

Organism: Arabidopsis thaliana
EC: 1.1.5.3

Reactions catalysed:
Glycerol 3-phosphate + an electron-transfer quinone => Glycerone phosphate + electron-transfer quinol

Function:
Glycerol-3-phosphate dehydrogenase is an enzyme localized to the mitochondrial inner membrane that catalyzes a reaction in the triacylglycerol degradation pathway whereby glycerol 3-phosphate is converted into glycerone phosphate.